Candidate Homo sapiens genes, from OCR of the figure and alias matching: FAR1, ORC3, CDH1, MCM2, ORC4, GLO1, TPK1, CIB1, SWI5, BUB1, CDC27, CDC20, BUB3

Caption: Identification of genetic networks that regulate the induction of filamentous growth. (A) The overexpression screen data set was analyzed for enrichment of pathways annotated in the Kyoto Encyclopedia of Genes and Genomes (KEGG). Enriched pathways are shown (cell cycle sce04111, meiosis sce04113, and MAPK signaling sce04011) along with genes identified in the screen that are annotated as belonging to the respective pathway. (B) Network connectivity map was built for the MAPK signaling, meiosis, and cell cycle networks from interactions annotated in KEGG. In-house programs were used to parse the pathway maps into nodes and edges for visualization using Cytoscape. The numbered circles indicate a subset of the genes identified in the overexpression screen that belong to the respective networks. Blowups of central portions of the cell cycle, meiosis, and MAPK signaling networks are provided, with key network components indicated in larger circles. Components of a given pathway in the map are indicated with a dashed line to highlight the overlap between networks. Two key connections between the MAPK signaling modules and the cell cycle/meiosis networks involving the Kss1p and Hog1p signaling cascades are shown in blue within the inset box.
Paper: Genetic Networks Inducing Invasive Growth in Saccharomyces cerevisiae Identified Through Systematic Genome-Wide Overexpression. Christian A. Shively, et al. Genetics. 2013 Apr;193(4):1297-1310. PMC3606104, F3
Pathway figure: Identification of genetic networks that regulate the induction of filamentous growth
